RHEA:78887: deacetylisoipecoside + H2O = deacetylisoipecoside aglycone + D-glucose

Left side:
- deacetylisoipecoside [deacetylisoipecoside(1+)]: CHEBI:58091; formula C25H34NO11, charge 1; SMILES C=C[C@H]1[C@H](O[C@@H]2O[C@H](CO)[C@@H](O)[C@H](O)[C@H]2O)OC=C(C(=O)OC)[C@H]1C[C@@H]1[NH2+]CCc2cc(O)c(O)cc21
- H2O [water]: CHEBI:15377; formula H2O, charge 0; SMILES O
Right side:
- deacetylisoipecoside aglycone [N-deacetylisoipecoside aglycone(1+)]: CHEBI:229557; formula C19H24NO6, charge 1; SMILES C=C[C@H]1[C@H](O)OC=C(C(=O)OC)[C@H]1C[C@@H]1[NH2+]CCc2cc(O)c(O)cc21
- D-glucose [D-glucopyranose]: CHEBI:4167; formula C6H12O6, charge 0; SMILES OC[C@H]1OC(O)[C@H](O)[C@@H](O)[C@@H]1O
Reaction SMILES (left to right): [H][C@]1(C=C)[C@H](O[C@@H]2O[C@H](CO)[C@@H](O)[C@H](O)[C@H]2O)OC=C(C(=O)OC)[C@@]1([H])C[C@]1([H])[NH2+]CCC2=C1C=C(O)C(O)=C2.[H]O[H]>>[H][C@]1(C=C)[C@H](O)OC=C(C(=O)OC)[C@@]1([H])C[C@]1([H])[NH2+]CCC2=C1C=C(O)C(O)=C2.OC[C@H]1OC(O)[C@H](O)[C@@H](O)[C@@H]1O
Status: approved, chemically balanced.
Cross-references: MetaCyc RXN-24297

Enzymes curated in Swiss-Prot (4 proteins, 1 organisms):
- Carapichea ipecacuanha (Ipecac) (Callicocca ipecacuanha): GLU1, Ipecoside beta-D-glucosidase IpeGLU1 (B6ZKM3; physiological direction left-to-right; experimental; PMID:18927081); GLU2, Ipecac alkaloid beta-glucosidase 2 (B6ZKM4; physiological direction left-to-right; experimental; PMID:18927081); GLU3, Ipecac alkaloid beta-glucosidase 3 (B6ZKM5; physiological direction left-to-right; experimental; PMID:18927081); GLU9, Ipecac alkaloid beta-glucosidase 9 (B6ZKN1; physiological direction left-to-right; experimental; PMID:18927081)

Literature: PMID:18927081
